Caption: Proliferation of β-cells or precursors is regulated by the classical cdk-pRB-E2F pathway. In this way, proliferative stimuli activates cdk4 that phosphorylates the retinoblastoma protein pRB, thereby releasing E2F activity which regulates the expression of genes, such as TK or DHFR implicated in cell division. In this context, CKIs, such as p27 inhibit cdk4 action and have a negative role in β-cell expansion. In addition to the control of β-cell proliferation cell cycle regulators participate in the insulin secretion process of β-cells. Under glucose-stimulated insulin signalling the cyclin D/cdk holoenzyme phosphorylates pRB and facilitates the expression of Kir6.2 gene under the control of E2F1. Expression of the ATP-dependent Kir6.2 potassium channel is required for insulin secretion.
Paper: Cycling through metabolism. Victor Aguilar, et al. EMBO Mol Med. 2010 Sep;2(9):338-348. PMC3118222, F5
Pathway figure: Cycling through metabolism
